MNXR134522: reaction in the MetaNetX namespace

Reaction: phosphonoformate = bilanafos
Not balanced or not checked.
Compounds:
- phosphonoformate (MNXM5274; chebi:91254), CHO5P, charge -2, SMILES [H]OP(=O)([O-])C(=O)[O-]
- bilanafos (MNXM5892; chebi:3088), C11H22N3O6P, charge 0, SMILES C[C@H](NC(=O)[C@H](C)NC(=O)[C@@H](N)CCP(C)(=O)O)C(=O)O

The same reaction in each source database:
- ModelSEED rxn03522: Foscarnet = Bialaphos
